Disease: Glycogen storage disease type IV
KEGG disease H01942
Also called: Andersen disease
Category: Inherited metabolic disorder

Glycogen storage disease type IV (GSD-IV), also known as Andersen disease, is an autosomal recessive disorder of glycogen metabolism. GSD-IV is caused by mutations in the GBE1 gene, which encodes the glycogen branching enzyme. The typical presentation is liver disease of childhood, progressing to lethal cirrhosis. The adult-onset form of GSD IV, referred to as adult polyglucosan body neuropathy (APBN), is a neurodegenerative disease characterized by neurogenic bladder, spastic paraparesis, and peripheral neuropathy.

[Genes]
- GBE1 (1,4-alpha-glucan branching enzyme 1)

[Pathways]
- Starch and sucrose metabolism (hsa00500)

[Networks]
- Glycogen metabolism (nt06017)

[Parent group]
- Glycogen storage disease
- Hepatic glycogen storage disease
- Muscle glycogen storage disease

[Subgroups]
- Adult polyglucosan body neuropathy (APBN)

[Classification]
- Human diseases in ICD-11 classification > 05 Endocrine, nutritional or metabolic diseases > Metabolic disorders > Inborn errors of metabolism > 5C51  Inborn errors of carbohydrate metabolism
- Pathway-based classification of diseases > Carbohydrate metabolism > nt06017  Glycogen metabolism

[Cross-references]
- ICD-11: 5C51.3
- MeSH: D006011 C564878
- OMIM: 232500 263570

[References]
- Alegria A et al. Glycogen storage disease type IV presenting as hydrops fetalis. J Inherit Metab Dis 22:330-2 (1999) doi:10.1023/A:1005568507267
- Bruno C et al. Clinical and genetic heterogeneity of branching enzyme deficiency (glycogenosis type IV). Neurology 63:1053-8 (2004) doi:10.1212/01.WNL.0000138429.11433.0D
- Koch RL et al. Diagnosis and management of glycogen storage disease type IV, including adult polyglucosan body disease: A clinical practice resource. Mol Genet Metab 138:107525 (2023) doi:10.1016/j.ymgme.2023.107525
